# ArcA regulon

Organism: Vibrio fischeri ES114
Source: CollecTF

Repressed targets (1):
- VF_RS18090 (VF_A0924), acyl-homoserine-lactone synthase: site CGTGGTGTTAACATTGC at NC_006841.2:1049434-1049450, Ad-hoc quantitative phenotype observation, DNAse footprinting, EMSA, GFP Promoter Fusion, Multiple sequence alignment (MSA), PMID 17590235

Regulator gene: Q5E2Y1, arginine deiminase
